EC 2.4.1.1: glycogen phosphorylase

Reaction catalysed:
- [(1->4)-alpha-D-glucosyl](n) + phosphate = [(1->4)-alpha-D-glucosyl](n-1) + alpha-D-glucose 1-phosphate
Other names: amylophosphorylase; muscle phosphorylase a and b; polyphosphorylase
Comments:
- This entry covers several enzymes from different sources that act in vivo on different forms of (1->4)-alpha-D-glucans.
- Some of these enzymes catalyze the first step in the degradation of large branched glycan polymers - the phosphorolytic cleavage of alpha-1,4-glucosidic bonds from the non-reducing ends of linear poly(1->4)-alpha-D-glucosyl chains within the polymers.
- The enzyme stops when it reaches the fourth residue away from an alpha-1,6 branching point, leaving a highly branched core known as a limit dextrin.
- The description (accepted name) of the enzyme should be modified for each specific instance by substituting 'glycogen' with the name of the natural substrate, e.g. maltodextrin phosphorylase, starch phosphorylase, etc.
Class: Transferases (EC 2.-.-.-) > Glycosyltransferases (EC 2.4.-.-) > Hexosyltransferases (EC 2.4.1.-)
Rhea reactions: [(1->4)-alpha-D-glucosyl](n) + phosphate = [(1->4)-alpha-D-glucosyl](n-1) + alpha-D-glucose 1-phosphate (RHEA:41732)
Cofactors recorded on its proteins: pyridoxal 5'-phosphate (48)

Swiss-Prot proteins (48 in 32 organisms):
- Aquifex aeolicus (strain VF5): glgP (O66932)
- Arabidopsis thaliana (Mouse-ear cress): PHS1 (Q9LIB2), PHS2 (Q9SD76)
- Bacillus subtilis (strain 168): glgP (P39123)
- Bos taurus (Bovine): PYGB (Q3B7M9), PYGL (Q0VCM4), PYGM (P79334)
- Chlamydia muridarum (strain MoPn / Nigg): glgP (Q9PKE6)
- Chlamydia pneumoniae (Chlamydophila pneumoniae): glgP (Q9Z8N1)
- Chlamydia trachomatis serovar D (strain ATCC VR-885 / DSM 19411 / UW-3/Cx): glgP (O84250)
- Dictyostelium discoideum (Social amoeba): glpV (Q00766), glpD (P34114)
- Drosophila melanogaster (Fruit fly): Glyp (Q9XTL9)
- Escherichia coli (strain K12): glgP (P0AC86), malP (P00490)
- Haemophilus influenzae (strain ATCC 51907 / DSM 11121 / KW20 / Rd): glgP (P45180)
- Homo sapiens (Human): PYGB (P11216), PYGL (P06737), PYGM (P11217)
- Ipomoea batatas (Sweet potato) (Convolvulus batatas): P27598
- Klebsiella pneumoniae: malP (P07094)
- Macaca fascicularis (Crab-eating macaque) (Cynomolgus monkey): PYGM (Q8HXW4)
- Mus musculus (Mouse): Pygb (Q8CI94), Pygl (Q9ET01), Pygm (Q9WUB3)
- Mycobacterium bovis (strain ATCC BAA-935 / AF2122/97): glgP (Q7U078)
- Mycobacterium tuberculosis (strain ATCC 25618 / H37Rv): glgP (P9WMW1)
- Mycobacterium tuberculosis (strain CDC 1551 / Oshkosh): glgP (P9WMW0)
- Oryctolagus cuniculus (Rabbit): PYGM (P00489)
- Ovis aries (Sheep): PYGB (Q5MIB6), PYGL (Q5MIB5), PYGM (O18751)
- Pasteurella multocida (strain Pm70): glgP (Q9CN90)
- Pongo abelii (Sumatran orangutan) (Pongo pygmaeus abelii): PYGB (Q5R5M6)
- Rattus norvegicus (Rat): Pygb (P53534), Pygl (P09811), Pygm (P09812)
- Saccharomyces cerevisiae (strain ATCC 204508 / S288c) (Baker's yeast): GPH1 (P06738)
- Shigella flexneri: glgP (P0AC87)
- Solanum tuberosum (Potato): P32811, P04045, STP-1 (P53535)
- Streptococcus pneumoniae serotype 4 (strain ATCC BAA-334 / TIGR4): malP (P29849)
- Synechocystis sp. (strain ATCC 27184 / PCC 6803 / Kazusa): glgP (P73511)
- Thermococcus litoralis (strain ATCC 51850 / DSM 5473 / JCM 8560 / NS-C): malP (Q9YGA7)
- Triticum aestivum (Wheat): Q9LKJ3
- Vicia faba (Broad bean) (Faba vulgaris): P53537, PHO1 (P53536)
